Longitudinal profiles of plasma eicosanoids during pregnancy and size for gestational age at delivery: A nested case-control study
Longitudinal profiles of plasma eicosanoids during pregnancy and size for gestational age at delivery: A nested case-control study. Barrett M. Welch, et al. PLoS Med. 2020 Aug;17(8):e1003271. PMC7428021, F1

Schematic diagram for metabolic pathways of measured eicosanoids. The eicosanoid pathway is defined by a fatty acid precursor—linoleic acid (LA), arachidonic acid (AA), docosahexaenoic acid (DHA), or eicosapentaenoic acid (EPA)—that is metabolized by an enzyme—cytochrome P450 (CYP), lipoxygenase (LOX), or cyclooxygenase (COX). Colors represent the 7 possible eicosanoid groupings within this schema.
